Sh2d3c (MGI:MGI:1351631)
GO-CAM causal activity model. Organism: Mus musculus.

Annotated activities:
- Sh2d3c acts causally upstream of or within signal transduction [author statement supported by traceable reference: PMID 10542222]
- Sh2d3c has transmembrane receptor protein tyrosine kinase adaptor activity [author statement supported by traceable reference: PMID 10542222]